Organism: Homo sapiens
Source: CancerSEA, state

Members (112):
- ACOD1, ACSL1, ATP2B1, B4GALT1, BMP2, BTG2, CCL18, CCL2, CCL20, CCL23, CCL3, CCL4, CCL5, CCL7, CCL8, CCR2, CCR7, CCRL2, CD44, CD55, CD6, CD80, CEBPB, CSF1, CSF3, CXCL1, CXCL10, CXCL11, CXCL2, CXCL3, CXCL6, CXCL8, DENND5A, DRAM1, EDN1, EREG, F12, F3, FCER1G, FFAR2, FOSL1, FSCN1, FUT4, G0S2, GCH1, GPC3, HIPK2, ICAM1, ICOSLG, IER3
- IL12B, IL18, IL1A, IL1B, IL1R1, IL23A, IL6, IRAK2, ITGB8, JAG1, KDM6B, KIF1B, KLKB1, LIF, LITAF, MAFF, MAP2K3, MARCKS, NAMPT, NFKB1, NFKB2, NFKBIA, NINJ1, OLR1, OSM, OSMR, PLAUR, PLPP3, PPP1R15A, PTGS2, PTX3, RASGRP1, REL, RELA, RELB, RGS16, RIPK2, RNF144B, S100A8, SDC4, SERPINB2, SERPINE1, SLC1A2, SLC28A2, SNN, SPHK1, STAT5A, THBS1, TLR2, TLR7
- TNF, TNFAIP2, TNFRSF9, TNFSF4, TNFSF9, TNIP1, TNIP2, TRIP10, TSLP, VCAM1, WNT5A, ZC3H12A

Category: Inflammation